INO80C
Organism: Homo sapiens
Identifier: Q6PI98
Protein name: INO80 complex subunit C

Regulation collected from pathway and interaction resources:
1. AR (Androgen receptor) regulates transcription of INO80C [HTRIdb; PMID 20610535]
2. FOXP3 (Forkhead box protein P3) regulates transcription of INO80C [HTRIdb; PMID 20554955]
3. Binding partners, no direction known: ACTR5 [HINT, IntAct; PMID 26496610, 33961781, 35271311]; SAT1 [HPRD, SPIKE; PMID 16169070]

Intercellular roles and location: intracellular, transmembrane, transmembrane predicted